Synthesis of PIPs at the ER membrane

Organism: Homo sapiens
Source: Reactome R-HSA-1483248; GO: phosphatidylinositol biosynthetic process (GO:0006661)

Part of: PI Metabolism

At the endoplasmic reticulum (ER) membrane, phosphatidylinositol (PI) and phosphatidylinositol 4-phosphate (PI4P) are interconverted (Wong et al. 1997, Gehrmann et al. 1999, Wei et al. 2002, Rohde et al. 2003).
PMID: 14527956, 9148941, 12324459, 10101268

Steps in order:

Step 1: PI is phosphorylated to PI4P by PI4KA/2B at the ER membrane
At the endoplasmic reticulum (ER) membrane, phosphatidylinositol 4-kinase alpha (PI4KA) (Wong et al. 1997, Gehrmann et al. 1999) or phosphatidylinositol 4-kinase type 2-beta (PI4K2B) (Wei et al. 2002) phosphorylate phosphatidylinositol (PI) to produce phosphatidylinositol 4-phosphate (PI4P).
Equation: PI [endoplasmic reticulum membrane] + ATP [cytosol] => ADP [cytosol] + PI4P [endoplasmic reticulum membrane]
Enzyme or catalyst: PI4KA/2B [cytosol], 1-phosphatidylinositol 4-kinase activity (EC 2.7.1.67)
Where:
  PI = 1-phosphatidyl-1D-myo-inositol(1-)
  PI4P = 1-phosphatidyl-1D-myo-inositol 4-phosphate
  PI4KA/2B = any of PI4KA, PI4K2B
PMID: 9148941, 12324459, 10101268
Follows, from another pathway: CDP-DAG is converted to PI by CDIPT (in Synthesis of PI); 1-acyl LPI is acylated to PI by MBOAT7 (in Acyl chain remodelling of PI); 2-acyl LPI is acylated to PI by MBOAT7 (in Acyl chain remodelling of PI)
Leads to: step 2

Step 2: PI4P is dephosphorylated to PI by SACM1L at the ER membrane
At the endoplasmic reticulum (ER) membrane, transmembrane protein phosphatidylinositide phosphatase SAC1 (SACM1L) efficiently dephosphorylates phosphatidylinositol 4-phosphate (PI4P), and to a lesser extent phosphatidylinositol 3-phosphate (PI3P), to phosphatidylinositol (PI). No significant activity of this enzyme towards phosphatidylinositol 3,5-bisphosphate (PI(3,5)P2) was detected (Rohde et al. 2003).
Equation: PI4P [endoplasmic reticulum membrane] + H2O [cytosol] => Pi [cytosol] + PI [endoplasmic reticulum membrane]
Enzyme or catalyst: SACM1L [endoplasmic reticulum membrane], phosphatidylinositol phosphate 4-phosphatase activity
PMID: 14527956
Follows, from another pathway: OSBPL5,8,10 exchange PS with PI4P from ER membrane to plasma membrane (in Acyl chain remodelling of PS); OSBPs transport 25OH-CHOL from ER membrane to plasma membrane (in Synthesis of bile acids and bile salts); OSBP exchanges 25OH-CHOL with PI4P from ER membrane to Golgi membrane (in Synthesis of bile acids and bile salts)
Leads to: step 1
Leads on, in another pathway, to: PC is exchanged with PI by PITPNB (in PI and PC transport between ER and Golgi membranes); PI is hydrolyzed to 1-acyl LPI by PLA2[11] (in Acyl chain remodelling of PI); PI is hydrolyzed to 2-acyl LPI by PLA2[13] (in Acyl chain remodelling of PI); PI is hydrolyzed to 1-acyl LPI by PLA2[12] (in Acyl chain remodelling of PI)

Step 3: SBF1 binds MTMR2
MTMR2 forms a heterodimer with SBF1 (MTMR5), an enzymatically inactive myotubularin family member. The interaction of MTMR2 and SBF1 involves coiled-coil domains of both proteins. SBF1 promotes perinuclear localization of MTMR2 (Kim et al. 2003), presumably to the endoplasmic reticulum(ER) membrane, as both proteins can localize to the ER membrane (Berger et al. 2003, Li et al. 2014).
Equation: SBF1 [endoplasmic reticulum membrane] + MTMR2 [cytosol] => MTMR2:SBF1 [endoplasmic reticulum membrane]
Enzyme or catalyst: SBF1 [endoplasmic reticulum membrane], protein-membrane adaptor activity
Where:
  MTMR2:SBF1 = complex of SBF1, MTMR2
PMID: 14530412, 25522275, 12668758
Leads to: step 5, step 4

Step 4: PI(3,5)P2 is dephosphorylated to PI5P by MTMR2:SBF1
Formation of the complex with SBF1 (MTMR5) increases phosphatidylinositol-3,5-bisphosphate 3-phosphatase activity of MTMR2 (Kim et al. 2003). SBF1 promotes perinuclear localization of MTMR2 (Kim et al. 2003), presumably to the endoplasmic reticulum(ER) membrane, as both proteins can localize to the ER membrane (Berger et al. 2003, Li et al. 2014).
Equation: PI(3,5)P2 [endoplasmic reticulum membrane] + H2O [cytosol] => PI5P [endoplasmic reticulum membrane] + Pi [cytosol]
Enzyme or catalyst: MTMR2:SBF1 [endoplasmic reticulum membrane], phosphatidylinositol-3,5-bisphosphate 3-phosphatase activity (EC 3.1.3.95)
Where:
  PI(3,5)P2 = 1-phosphatidyl-1D-myo-inositol 3,5-bisphosphate(5-)
  PI5P = 1-phosphatidyl-1D-myo-inositol 5-phosphate(3-)
PMID: 14530412, 25522275, 12668758

Step 5: PI3P is dephosphorylated to PI by MTMR2:SBF1
Binding to SBF1 (MTMR5) increases phosphatidylinositol-3-phosphatase catalytic activity of MTMR2 (Kim et al. 2003). SBF1 promotes perinuclear localization of MTMR2 (Kim et al. 2003), presumably to the endoplasmic reticulum (ER) membrane, as both proteins can localize to the ER membrane (Berger et al. 2003, Li et al. 2014).
Equation: PI3P [endoplasmic reticulum membrane] + H2O [cytosol] => Pi [cytosol] + PI [endoplasmic reticulum membrane]
Enzyme or catalyst: MTMR2:SBF1 [endoplasmic reticulum membrane], phosphatidylinositol-3-phosphate phosphatase activity (EC 3.1.3.64)
Where:
  PI3P = phosphatidylinositol 3-phosphate
PMID: 14530412, 25522275, 12668758

Participating genes (5): MTMR2, PI4K2B, PI4KA, SACM1L, SBF1